Category: Embryo
Organism: Homo sapiens
Source: UniProt tissue, tissue

Members (26):
- ADA2, ADAM12, CLMP, ENO1, ENO2, ENO3, EYA1, FST, GABARAPL1, GDF11, IGF2BP1, KCNE4, LRMDA, MED29, NAALADL2, NINJ2, NOTCH2, NUDT1, PDGFRA, PEG3, POU6F1, PRDM13, TAB2, TCF25, TWIST2, ZNF22